MNXR192479: reaction in the MetaNetX namespace

Reaction: 1-aci-nitro-2-(4-hydroxyphenyl)ethane (MNXM1107170) + glutathione (MNXM490899) = (Z)-1-(glutathion-S-yl)-N-hydroxy-2-(4-hydroxyphenyl)ethan-1-imine (MNXM818488) + H2O (WATER)
Mass and charge balanced.
Compounds:
- 1-aci-nitro-2-(4-hydroxyphenyl)ethane (MNXM1107170; seedM:cpd36001), C8H9NO3, charge 0, SMILES O=[N+]([O-])CCC1=CC=C(O)C=C1
- glutathione (MNXM490899; chebi:57925), C10H16N3O6S, charge -1, SMILES [NH3+][C@@H](CCC(=O)N[C@@H](CS)C(=O)NCC(=O)[O-])C(=O)[O-]
- (Z)-1-(glutathion-S-yl)-N-hydroxy-2-(4-hydroxyphenyl)ethan-1-imine (MNXM818488; metacycM:CPD-20051), C18H23N4O8S, charge -1, SMILES [NH3+][C@@H](CCC(=O)N[C@@H](CS/C(CC1=CC=C(O)C=C1)=N\O)C(=O)NCC(=O)[O-])C(=O)[O-]
- H2O (WATER; mnx:WATER), H2O, charge 0, SMILES [H]O[H]

The same reaction in each source database:
- ModelSEED rxn42136: GSH + H+ + 1-aci-nitro-2-(4-hydroxyphenyl)ethane = H2O + (E)-1-(glutathion-S-yl)-N-hydroxy-2-(4-hydroxyphenyl)ethan-1-imine
